Pathway: L-arginine degradation via AST pathway
Organism: Yersinia pestis bv. Antiqua (strain Antiqua)

Class: Amino-acid degradation

Sub-pathway: L-glutamate and succinate from L-arginine
Step 1 of 5: Arginine N-succinyltransferase, gene astA (YPA_1345), UniProt Q1C8B0, EC 2.3.1.109
  succinyl-CoA + L-arginine = N(2)-succinyl-L-arginine + CoA + H(+) [RHEA:15185]
  Function: Catalyzes the transfer of succinyl-CoA to arginine to produce N(2)-succinylarginine.
  Evidence for the pathway: by sequence model
Step 2 of 5: N-succinylarginine dihydrolase, gene astB (YPA_1347), UniProt Q1C8A8, EC 3.5.3.23
  N(2)-succinyl-L-arginine + 2 H2O + 2 H(+) = N(2)-succinyl-L-ornithine + 2 NH4(+) + CO2 [RHEA:19533]
  Evidence for the pathway: by sequence model
Step 3 of 5: Succinylornithine transaminase, gene astC (YPA_1344), UniProt Q1C8B1, EC 2.6.1.81
  N(2)-succinyl-L-ornithine + 2-oxoglutarate = N-succinyl-L-glutamate 5-semialdehyde + L-glutamate [RHEA:16953]
  Cofactors: pyridoxal 5'-phosphate
  Function: Catalyzes the transamination of N(2)-succinylornithine and alpha-ketoglutarate into N(2)-succinylglutamate semialdehyde and glutamate. Can also act as an acetylornithine aminotransferase.
  Evidence for the pathway: by sequence model
Step 4 of 5: N-succinylglutamate 5-semialdehyde dehydrogenase, gene astD (YPA_1346), UniProt Q1C8A9, EC 1.2.1.71
  N-succinyl-L-glutamate 5-semialdehyde + NAD(+) + H2O = N-succinyl-L-glutamate + NADH + 2 H(+) [RHEA:10812]
  Evidence for the pathway: by sequence model
Step 5 of 5: Succinylglutamate desuccinylase, gene astE (YPA_1348), UniProt Q1C8A7, EC 3.5.1.96
  N-succinyl-L-glutamate + H2O = L-glutamate + succinate [RHEA:15169]
  Cofactors: Zn(2+)
  Function: Transforms N(2)-succinylglutamate into succinate and glutamate.
  Evidence for the pathway: by sequence model
